Relations of Homo sapiens RPS15A in Comparative Toxicogenomics Database, through Pathway Commons
Gene-to-gene relations here were derived automatically, often by joining two papers through a shared chemical. They need not mean that one gene acts on the other.

RPS15A has its expression controlled by FGF2 [PMID 37664457]; NOG [PMID 27188386].
RPS15A has its state changed by AQP7 [PMID 11972053, 32406909]; AQP9 [PMID 11972053, 19341753, 32406909]; AS3MT [PMID 28537708, 32406909]; CTSL [PMID 23968587, 32406909]; GSTO1 [PMID 16930657, 32406909]; PNP [PMID 12928150, 19248796, 32406909]; SLCO1B1 [PMID 16479312, 32406909].
RPS15A is affected by 17beta-estradiol [PMID 11179685, 23019147]; 2,2',4,4'-Tetrabromodiphenyl ether [PMID 31675489]; 2,3,7,8-tetrachlorodibenzodioxine [PMID 11179685]; 2,4,6-tribromophenol [PMID 31675489]; 2,4-dibromophenyl 2,4,6-tribromophenyl ether [PMID 31675489]; 3,3',5,5'-tetrabromobisphenol A [PMID 31675489]; 3,3'-diindolylmethane [PMID 11179685]; 4,4'-sulfonyldiphenol [PMID 34186270]; Arsenic Trioxide [PMID 14703492]; Lactic Acid [PMID 30851411]; acrolein [PMID 32699268]; aflatoxin B1 [PMID 30157460]; all-trans-retinoic acid [PMID 23724009]; alpha-pinene [PMID 32699268]; arsenite(3-) [PMID 32406909]; benzo[a]pyrene [PMID 27901495]; bisphenol A [PMID 25047013, 25181051, 25594700, 30903817, 33221593, 33243503 and 2 more]; bisphenol F [PMID 34186270]; decabromodiphenyl ether [PMID 31675489]; dicrotophos [PMID 28302478]; dorsomorphin [PMID 27188386]; entinostat [PMID 26272509, 27188386]; hydrogen peroxide [PMID 21179406]; ivermectin [PMID 32959892]; lead(0) [PMID 28903495].
RPS15A is affected by methylmercury chloride [PMID 28001369]; ozone [PMID 32699268]; phenylmercury acetate [PMID 26272509, 27188386]; ribonucleotide; sodium arsenite [PMID 30528433]; sunitinib [PMID 31533062]; trichostatin A [PMID 24935251]; valproic acid [PMID 19101580, 23179753, 24383497, 26272509, 27188386]; volatile organic compound [PMID 32699268].
RPS15A is in a complex with G3BP1.